Organism: Homo sapiens
General function: Involved in calcium-dependent phospholipid binding
Specific function: May function in membrane trafficking. Exhibits calcium- dependent phospholipid binding properties
Domains: C2 (PF00168), Copine (PF07002)

## Associated metabolites
Calcium

## References
PMID 14702039, PMID 15489334, PMID 19413330, PMID 9734811, PMID 11041869

Protein: Copine-3 (gene CPNE3, UniProt O75131, HMDBP07621, locus 8q21.3); also called Copine III